The Constitutive Expresser of Pathogenesis-related 5 (CPR5) Family (TC 8.A.138)

Transporter Classification Database family. Class 8: Accessory Factors Involved in Transport; subclass 8.A: Auxiliary transport proteins. 5 transport systems.

8.A.138.1.1  Arabidopsis CONSTITUTIVE EXPRESSER of PATHOGENESIS-RELATED 5 (CPR5) has 564 aas and 5 C-terminal TMSs in a 1 + 4 TMS arrangement. It plays a role in gating as part of the nuclear pore complex (NPC), and mutations in CPR5 cause multiple defects, including aberrant trichomes, reduced ploidy levels, reduced growth and enhanced resistance to bacterial and fungal pathogens (Faisal et al. 2020). It regulates negatively the senescence and chlorotic lesions induced by biotic (e.g. pathogens) and abiotic (e.g. sugars, darkness) agents, probably by controlling programmed cell death (pcd) (Yoshida et al. 2002). It is a negative regulator of plant programmed cell death (PCD) and effector-triggered immunity (ETI) (Wang et al. 2014).
  Example: CPR5 of Arabidopsis thaliana (Mouse-ear cress)
  Protein: CPR5 (Q9LV85) - Protein CPR-5 - Arabidopsis thaliana (Mouse-ear cress) - 5 TMS - Membrane / Multi-pass membrane protein

8.A.138.1.2  Uncharacterized protein of 574 aas and 7 - 8 TMSs in a 2 or 3 (N-terminal) + 1 + 3 + 1 TMS (C-terminal) arrangement.
  Example: UP of Chlorella variabilis
  Protein: XP_005848448.1 - hypothetical protein CHLNCDRAFT_144820 - Chlorella variabilis - 7 TMS

8.A.138.1.3  Uncharacterized protein of 838 aas and 8 putative TMSs with 3 (N-terminal) + 5 C-terminal.
  Example: UP of Micromonas commoda
  Protein: XP_002502434.1 - predicted protein - Micromonas commoda - 7 TMS

8.A.138.1.4  Uncharacterized protein of 463 aas and 6 TMSs with 1 at the N-terminus and 5 at the C-terminus.
  Example: UP of Selaginella moellendorffii
  Protein: XP_024532087.1 - uncharacterized protein LOC112346738 - Selaginella moellendorffii - 5 TMS

8.A.138.1.5  Uncharacterized protein of 789 aas and 6 - 8 TMSs in a 1 - 3 (N-terminal) + 5 (C-terminal) TMS arrangement.
  Example: UP of Chara braunii
  Protein: GBG69762.1 - hypothetical protein CBR_g4593 - Chara braunii - 4 TMS